Organism: Escovopsis weberi

Member: Cytochrome P450 monooxygenase etpB, gene etpB, UniProt A0A0M8N8C7, EC 1.-.-.-
  Cofactors: heme
  Location: Membrane; Multi-pass membrane protein
  Function: Cytochrome P450 monooxygenase; part of the gene cluster that mediates the biosynthesis of the epipolythiodiketopiperazine melinacidin IV, a major compound produced during pathogenesis (PubMed:29880868). Acromyrmex leafcutter ants form a tripartite superorganismal mutualism with the fungal cultivar Leucoagaricus gongylophorus and a defensive actinobacterial symbiont Pseudonocardia. Melinacidin IV inhibits the ant defensive actinobacterial symbiont Pseudonocardia (PubMed:29880868). The nonribosomal peptide synthetase etpP is speculated to be responsible for condensation of amino acids to form the carbon skeleton of melinacidin IV, whereas the cluster-specific tailoring enzymes are involved in further modifications leading to the production of melinacidin IV (Probable).
  Evidence for the pathway: curator inference (PMID:29880868)
Member: Cytochrome P450 monooxygenase etpC, gene etpC, UniProt A0A0M9VX84, EC 1.-.-.-
  Cofactors: heme
  Location: Membrane; Single-pass membrane protein
  Function: Cytochrome P450 monooxygenase; part of the gene cluster that mediates the biosynthesis of the epipolythiodiketopiperazine melinacidin IV, a major compound produced during pathogenesis (PubMed:29880868). Acromyrmex leafcutter ants form a tripartite superorganismal mutualism with the fungal cultivar Leucoagaricus gongylophorus and a defensive actinobacterial symbiont Pseudonocardia. Melinacidin IV inhibits the ant defensive actinobacterial symbiont Pseudonocardia (PubMed:29880868). The nonribosomal peptide synthetase etpP is speculated to be responsible for condensation of amino acids to form the carbon skeleton of melinacidin IV, whereas the cluster-specific tailoring enzymes are involved in further modifications leading to the production of melinacidin IV (Probable).
  Evidence for the pathway: curator inference (PMID:29880868)
Member: Cytochrome P450 monooxygenase etpE, gene etpE, UniProt A0A0M8N026, EC 1.-.-.-
  Cofactors: heme
  Location: Membrane; Single-pass membrane protein
  Function: Cytochrome P450 monooxygenase; part of the gene cluster that mediates the biosynthesis of the epipolythiodiketopiperazine melinacidin IV, a major compound produced during pathogenesis (PubMed:29880868). Acromyrmex leafcutter ants form a tripartite superorganismal mutualism with the fungal cultivar Leucoagaricus gongylophorus and a defensive actinobacterial symbiont Pseudonocardia. Melinacidin IV inhibits the ant defensive actinobacterial symbiont Pseudonocardia (PubMed:29880868). The nonribosomal peptide synthetase etpP is speculated to be responsible for condensation of amino acids to form the carbon skeleton of melinacidin IV, whereas the cluster-specific tailoring enzymes are involved in further modifications leading to the production of melinacidin IV (Probable).
  Evidence for the pathway: curator inference (PMID:29880868)
Member: Glutathione S-transferase etpG, gene etpG, UniProt A0A0M8N8I0, EC 2.5.1.18
  RX + glutathione = an S-substituted glutathione + a halide anion + H(+) [RHEA:16437]
  Function: Glutathione S-transferase; part of the gene cluster that mediates the biosynthesis of the epipolythiodiketopiperazine melinacidin IV, a major compound produced during pathogenesis (PubMed:29880868). Acromyrmex leafcutter ants form a tripartite superorganismal mutualism with the fungal cultivar Leucoagaricus gongylophorus and a defensive actinobacterial symbiont Pseudonocardia. Melinacidin IV inhibits the ant defensive actinobacterial symbiont Pseudonocardia (PubMed:29880868). The nonribosomal peptide synthetase etpP is speculated to be responsible for condensation of amino acids to form the carbon skeleton of melinacidin IV, whereas the cluster-specific tailoring enzymes are involved in further modifications leading to the production of melinacidin IV (Probable).
  Evidence for the pathway: curator inference (PMID:29880868)
Member: Aminotransferase etpI, gene etpI, UniProt A0A0M8N9N3, EC 2.6.1.-
  Cofactors: pyridoxal 5'-phosphate
  Function: Aminotransferase; part of the gene cluster that mediates the biosynthesis of the epipolythiodiketopiperazine melinacidin IV, a major compound produced during pathogenesis (PubMed:29880868). Acromyrmex leafcutter ants form a tripartite superorganismal mutualism with the fungal cultivar Leucoagaricus gongylophorus and a defensive actinobacterial symbiont Pseudonocardia. Melinacidin IV inhibits the ant defensive actinobacterial symbiont Pseudonocardia (PubMed:29880868). The nonribosomal peptide synthetase etpP is speculated to be responsible for condensation of amino acids to form the carbon skeleton of melinacidin IV, whereas the cluster-specific tailoring enzymes are involved in further modifications leading to the production of melinacidin IV (Probable).
  Evidence for the pathway: curator inference (PMID:29880868)
Member: Gamma-glutamyl cyclotransferase etpK, gene etpK, UniProt A0A0M8N9Q3, EC 4.3.2.9
  an alpha-(gamma-L-glutamyl)-L-amino acid = 5-oxo-L-proline + an L-alpha-amino acid [RHEA:20505]
  Evidence for the pathway: curator inference (PMID:29880868)
Member: O-methyltransferase etpM, gene etpM, UniProt A0A0M9VX70, EC 2.1.1.-
  Function: O-methyltransferase; part of the gene cluster that mediates the biosynthesis of the epipolythiodiketopiperazine melinacidin IV, a major compound produced during pathogenesis (PubMed:29880868). Acromyrmex leafcutter ants form a tripartite superorganismal mutualism with the fungal cultivar Leucoagaricus gongylophorus and a defensive actinobacterial symbiont Pseudonocardia. Melinacidin IV inhibits the ant defensive actinobacterial symbiont Pseudonocardia (PubMed:29880868). The nonribosomal peptide synthetase etpP is speculated to be responsible for condensation of amino acids to form the carbon skeleton of melinacidin IV, whereas the cluster-specific tailoring enzymes are involved in further modifications leading to the production of melinacidin IV (Probable).
  Evidence for the pathway: curator inference (PMID:29880868)
Member: N-methyltransferase etpN, gene etpN, UniProt A0A0M9VX54, EC 2.1.1.-
  Function: N-methyltransferase; part of the gene cluster that mediates the biosynthesis of the epipolythiodiketopiperazine melinacidin IV, a major compound produced during pathogenesis (PubMed:29880868). Acromyrmex leafcutter ants form a tripartite superorganismal mutualism with the fungal cultivar Leucoagaricus gongylophorus and a defensive actinobacterial symbiont Pseudonocardia. Melinacidin IV inhibits the ant defensive actinobacterial symbiont Pseudonocardia (PubMed:29880868). The nonribosomal peptide synthetase etpP is speculated to be responsible for condensation of amino acids to form the carbon skeleton of melinacidin IV, whereas the cluster-specific tailoring enzymes are involved in further modifications leading to the production of melinacidin IV (Probable).
  Evidence for the pathway: curator inference (PMID:29880868)
Member: Nonribosomal peptide synthetase etpP, gene etpP, UniProt A0A0M9VX85, EC 6.3.2.-
  Cofactors: pantetheine 4'-phosphate
  Function: Nonribosomal peptide synthetase; part of the gene cluster that mediates the biosynthesis of the epipolythiodiketopiperazine melinacidin IV, a major compound produced during pathogenesis (PubMed:29880868). Acromyrmex leafcutter ants form a tripartite superorganismal mutualism with the fungal cultivar Leucoagaricus gongylophorus and a defensive actinobacterial symbiont Pseudonocardia. Melinacidin IV inhibits the ant defensive actinobacterial symbiont Pseudonocardia (PubMed:29880868). The nonribosomal peptide synthetase etpP is speculated to be responsible for condensation of amino acids to form the carbon skeleton of melinacidin IV, whereas the cluster-specific tailoring enzymes are involved in further modifications leading to the production of melinacidin IV (Probable).
  Evidence for the pathway: curator inference (PMID:29880868)
Member: Thioredoxin reductase etpT, gene etpT, UniProt A0A0M9VXC7, EC 1.8.1.-
  Cofactors: FAD
  Function: Thioredoxin reductase; part of the gene cluster that mediates the biosynthesis of the epipolythiodiketopiperazine melinacidin IV, a major compound produced during pathogenesis (PubMed:29880868). Acromyrmex leafcutter ants form a tripartite superorganismal mutualism with the fungal cultivar Leucoagaricus gongylophorus and a defensive actinobacterial symbiont Pseudonocardia. Melinacidin IV inhibits the ant defensive actinobacterial symbiont Pseudonocardia (PubMed:29880868). The nonribosomal peptide synthetase etpP is speculated to be responsible for condensation of amino acids to form the carbon skeleton of melinacidin IV, whereas the cluster-specific tailoring enzymes are involved in further modifications leading to the production of melinacidin IV (Probable).
  Evidence for the pathway: curator inference (PMID:29880868)
Member: Terpene cyclase janB, gene janB, UniProt A0A0M8MV11, EC 4.2.3.-
  Location: Membrane; Multi-pass membrane protein
  Function: Terpene cyclase; part of the gene cluster that mediates the biosynthesis of the indole diterpene shearinine D, a major compound produced during pathogenesis (PubMed:29880868). Acromyrmex leafcutter ants form a tripartite superorganismal mutualism with the fungal cultivar Leucoagaricus gongylophorus and a defensive actinobacterial symbiont Pseudonocardia. Shearinine D inhibits the ant defensive actinobacterial symbiont Pseudonocardia and reduces worker behavioral defenses and is ultimately lethal when it accumulates in ant tissues (PubMed:29880868). The geranylgeranyl diphosphate (GGPP) synthase janG catalyzes the first step in shearinine D biosynthesis via conversion of farnesyl pyrophosphate and isopentyl pyrophosphate into geranylgeranyl pyrophosphate (GGPP). Condensation of indole-3-glycerol phosphate with GGPP by the prenyl transferase janC then forms 3-geranylgeranylindole (3-GGI). Epoxidation by the FAD-dependent monooxygenase janM leads to a epoxidized-GGI that is substrate of the terpene cyclase janB for cyclization to yield paspaline. Paspaline is subsequently converted the cytochrome P450 monooxygenases janP and janQ, as well as by the indole diterpene prenyltransferase janD and probably additional enzymes for oxidation and cyclization to generate shearinine D (Probable).
  Evidence for the pathway: curator inference (PMID:29880868)
Member: Prenyltransferase janC, gene janC, UniProt A0A0M9VUP1, EC 2.5.1.-
  Function: Prenyltransferase; part of the gene cluster that mediates the biosynthesis of the indole diterpene shearinine D, a major compound produced during pathogenesis (PubMed:29880868). Acromyrmex leafcutter ants form a tripartite superorganismal mutualism with the fungal cultivar Leucoagaricus gongylophorus and a defensive actinobacterial symbiont Pseudonocardia. Shearinine D inhibits the ant defensive actinobacterial symbiont Pseudonocardia and reduces worker behavioral defenses and is ultimately lethal when it accumulates in ant tissues (PubMed:29880868). The geranylgeranyl diphosphate (GGPP) synthase janG catalyzes the first step in shearinine D biosynthesis via conversion of farnesyl pyrophosphate and isopentyl pyrophosphate into geranylgeranyl pyrophosphate (GGPP). Condensation of indole-3-glycerol phosphate with GGPP by the prenyl transferase janC then forms 3-geranylgeranylindole (3-GGI). Epoxidation by the FAD-dependent monooxygenase janM leads to a epoxidized-GGI that is substrate of the terpene cyclase janB for cyclization to yield paspaline. Paspaline is subsequently converted the cytochrome P450 monooxygenases janP and janQ, as well as by the indole diterpene prenyltransferase janD and probably additional enzymes for oxidation and cyclization to generate shearinine D (Probable).
  Evidence for the pathway: curator inference (PMID:29880868)
Member: Aromatic prenyltransferase janD, gene janD, UniProt A0A0M8MZA1, EC 2.5.1.-
  Function: Aromatic prenyltransferase; part of the gene cluster that mediates the biosynthesis of the indole diterpene shearinine D, a major compound produced during pathogenesis (PubMed:29880868). Acromyrmex leafcutter ants form a tripartite superorganismal mutualism with the fungal cultivar Leucoagaricus gongylophorus and a defensive actinobacterial symbiont Pseudonocardia. Shearinine D inhibits the ant defensive actinobacterial symbiont Pseudonocardia and reduces worker behavioral defenses and is ultimately lethal when it accumulates in ant tissues (PubMed:29880868). The geranylgeranyl diphosphate (GGPP) synthase janG catalyzes the first step in shearinine D biosynthesis via conversion of farnesyl pyrophosphate and isopentyl pyrophosphate into geranylgeranyl pyrophosphate (GGPP). Condensation of indole-3-glycerol phosphate with GGPP by the prenyl transferase janC then forms 3-geranylgeranylindole (3-GGI). Epoxidation by the FAD-dependent monooxygenase janM leads to a epoxidized-GGI that is substrate of the terpene cyclase janB for cyclization to yield paspaline. Paspaline is subsequently converted the cytochrome P450 monooxygenases janP and janQ, as well as by the indole diterpene prenyltransferase janD and probably additional enzymes for oxidation and cyclization to generate shearinine D (Probable).
  Evidence for the pathway: curator inference (PMID:29880868)
Member: FAD-dependent monooxygenase janM, gene janM, UniProt A0A0N0RTK4, EC 1.-.-.-
  Cofactors: FAD
  Location: Membrane; Single-pass membrane protein
  Function: FAD-dependent monooxygenase; part of the gene cluster that mediates the biosynthesis of the indole diterpene shearinine D, a major compound produced during pathogenesis (PubMed:29880868). Acromyrmex leafcutter ants form a tripartite superorganismal mutualism with the fungal cultivar Leucoagaricus gongylophorus and a defensive actinobacterial symbiont Pseudonocardia. Shearinine D inhibits the ant defensive actinobacterial symbiont Pseudonocardia and reduces worker behavioral defenses and is ultimately lethal when it accumulates in ant tissues (PubMed:29880868). The geranylgeranyl diphosphate (GGPP) synthase janG catalyzes the first step in shearinine D biosynthesis via conversion of farnesyl pyrophosphate and isopentyl pyrophosphate into geranylgeranyl pyrophosphate (GGPP). Condensation of indole-3-glycerol phosphate with GGPP by the prenyl transferase janC then forms 3-geranylgeranylindole (3-GGI). Epoxidation by the FAD-dependent monooxygenase janM leads to a epoxidized-GGI that is substrate of the terpene cyclase janB for cyclization to yield paspaline. Paspaline is subsequently converted the cytochrome P450 monooxygenases janP and janQ, as well as by the indole diterpene prenyltransferase janD and probably additional enzymes for oxidation and cyclization to generate shearinine D (Probable).
  Evidence for the pathway: curator inference (PMID:29880868)
Member: Cytochrome P450 monooxygenase janP, gene janP, UniProt A0A0M8MW83, EC 1.-.-.-
  Cofactors: heme
  Location: Membrane; Single-pass membrane protein
  Function: Cytochrome P450 monooxygenase; part of the gene cluster that mediates the biosynthesis of the indole diterpene shearinine D, a major compound produced during pathogenesis (PubMed:29880868). Acromyrmex leafcutter ants form a tripartite superorganismal mutualism with the fungal cultivar Leucoagaricus gongylophorus and a defensive actinobacterial symbiont Pseudonocardia. Shearinine D inhibits the ant defensive actinobacterial symbiont Pseudonocardia and reduces worker behavioral defenses and is ultimately lethal when it accumulates in ant tissues (PubMed:29880868). The geranylgeranyl diphosphate (GGPP) synthase janG catalyzes the first step in shearinine D biosynthesis via conversion of farnesyl pyrophosphate and isopentyl pyrophosphate into geranylgeranyl pyrophosphate (GGPP). Condensation of indole-3-glycerol phosphate with GGPP by the prenyl transferase janC then forms 3-geranylgeranylindole (3-GGI). Epoxidation by the FAD-dependent monooxygenase janM leads to a epoxidized-GGI that is substrate of the terpene cyclase janB for cyclization to yield paspaline. Paspaline is subsequently converted the cytochrome P450 monooxygenases janP and janQ, as well as by the indole diterpene prenyltransferase janD and probably additional enzymes for oxidation and cyclization to generate shearinine D (Probable).
  Evidence for the pathway: curator inference (PMID:29880868)
Member: Cytochrome P450 monooxygenase janQ, gene janQ, UniProt A0A0M9VUG7, EC 1.-.-.-
  Cofactors: heme
  Location: Membrane; Single-pass membrane protein
  Function: Cytochrome P450 monooxygenase; part of the gene cluster that mediates the biosynthesis of the indole diterpene shearinine D, a major compound produced during pathogenesis (PubMed:29880868). Acromyrmex leafcutter ants form a tripartite superorganismal mutualism with the fungal cultivar Leucoagaricus gongylophorus and a defensive actinobacterial symbiont Pseudonocardia. Shearinine D inhibits the ant defensive actinobacterial symbiont Pseudonocardia and reduces worker behavioral defenses and is ultimately lethal when it accumulates in ant tissues (PubMed:29880868). The geranylgeranyl diphosphate (GGPP) synthase janG catalyzes the first step in shearinine D biosynthesis via conversion of farnesyl pyrophosphate and isopentyl pyrophosphate into geranylgeranyl pyrophosphate (GGPP). Condensation of indole-3-glycerol phosphate with GGPP by the prenyl transferase janC then forms 3-geranylgeranylindole (3-GGI). Epoxidation by the FAD-dependent monooxygenase janM leads to a epoxidized-GGI that is substrate of the terpene cyclase janB for cyclization to yield paspaline. Paspaline is subsequently converted the cytochrome P450 monooxygenases janP and janQ, as well as by the indole diterpene prenyltransferase janD and probably additional enzymes for oxidation and cyclization to generate shearinine D (Probable).
  Evidence for the pathway: curator inference (PMID:29880868)

Pathway: Mycotoxin biosynthesis in Escovopsis weberi.
